Pathway figure: Cell-Autonomous Requirement for Rx Function in the Mammalian Retina and Posterior Pituitary
Paper: Cell-Autonomous Requirement for Rx Function in the Mammalian Retina and Posterior Pituitary. Olga Medina-Martinez, et al. PLoS One. 2009;4(2):e4513. PMC2641000, Figure 4
Possible Homo sapiens genes, matched automatically to the figure's text: OTX2, SOX2, PAX6, SIX3, LHX2, ZIC2

Caption: This simplified view based on observations of several investigators shows that Otx2 and Sox2 activate expression of Rx. Rx then directly or indirectly activates a battery of genes that are involved in the proliferation as well as the morphogenesis and early development of the retinal neuroectoderm. At least three independent pathways are involved in the activation of proliferation in Rx expressing cells. The first pathway is mediated by Xhmgb3, the second utilizes the function of Optx2 and the third takes advantage of the anti-differentiation activity of Zic2/Xhairy. At the same time, Rx expressing cells also activate several transcriptional factors like Pax6, Mab21/2, Six3 and Lhx2 that are necessary for the correct development of the optic vesicle. Finally, our data suggests that Rx activates genes encoding specific cell surface molecules necessary for the segregation of Rx-expressing cells.
